Text mining of the figure suggests these Homo sapiens genes: MCL1, STAM, PIM1, IRF9, GFAP, MTOR

Caption: SOCS family genes were re-analyzed by KEGG pathway enrichment. The SOCS genes play an inhibiting role in the JAK-STAT signaling pathway.
Paper: Identification of SOCS family members with prognostic values in human ovarian cancer. Mengqi Yang, et al. Am J Transl Res. 2020;12(5):1824-1838. PMC7269991, F1
Pathway figure: SOCS family genes were re-analyzed by KEGG pathway enrichment
